# L-glutamine:pyruvate aminotransferase
KEGG reaction R00576

Equation:
L-Glutamine + Pyruvate <=> 2-Oxoglutaramate + L-Alanine

Compounds:
Pyruvate (C00022, C3H4O3)
L-Alanine (C00041, C3H7NO2)
L-Glutamine (C00064, C5H10N2O3)
2-Oxoglutaramate (C00940, C5H7NO4)

Substrate-product pairs:
L-Glutamine / 2-Oxoglutaramate (RC00006)
Pyruvate / L-Alanine (RC00008)

Pathways:
Alanine, aspartate and glutamate metabolism (map00250)
Metabolic pathways (map01100)

Enzymes:
glutamine---pyruvate transaminase (EC 2.6.1.15)

Cross-references:
RHEA: 10403
